Reaction: Acetyl-CoA + p-Anisidine <-> Coenzyme A + N-Acetyl-4-methoxyaniline (SABIO-RK)

Escherichia coli: N-hydroxyarylamine O-acetyltransferase (EC 2.3.1.118).
  - p-Anisidine + Acetyl-CoA => N-Acetyl-4-methoxyaniline + Coenzyme A; rate law Ping Pong Bi Bi; recombinant; pH 7.4, 37 °C; concentration(p-Anisidine) 0 to 0.002 M, Km(p-Anisidine) 0.00083 M, Vmax 7.833e-06 mol s^-1 g^-1, concentration(Acetyl-CoA) 0.0005 M, Vmax/Km(p-Anisidine) 0.009333 l g^-1 s^-1
Mycobacterium smegmatis: arylamine N-acetyltransferase (EC 2.3.1.5), nat (O86309). Source: Cloning and characterization of arylamine N-acetyltransferase genes from Mycobacterium smegmatis and Mycobacterium tuberculosis: increased expression results in isoniazid resistance (PMID 9973365).
  - Acetyl-CoA + p-Anisidine => N-Acetyl-4-methoxyaniline + Coenzyme A; recombinant; pH 7.5; Vmax/Km(p-Anisidine) 0.0002667 l g^-1 s^-1, Km(p-Anisidine) 0.0003 M